Curated chemical-gene interactions, Comparative Toxicogenomics Database
Organism: Mus musculus

The compound results in decreased expression of protein:
- Cxcl1 (PMID 15123771)

The compound results in increased expression of protein:
- Cxcl2 (PMID 15123771)

The compound results in decreased activity of protein:
- Cxcr2 (PMID 15123771)

Interactions in context:
- the compound inhibits the reaction [CCL11 protein binds to CCR3 protein] (PMID 12842759)

Compound: antileukinate (MeSH C118980)
